Pathway figure: KEAP1-NRF2 pathway is altered in human lung cancers.Schematic of KEAP1-NRF2 pathway under homeostatic conditions (left), oxidative conditions (center) or synergistic conditions, for example in a cancer cell (right)
Paper: “Keaping” a lid on lung cancer: the Keap1-Nrf2 pathway. Sarah A. Best, et al. Cell Cycle. 2018;17(14):1696-1707. PMC6133308, Figure 1
Possible Homo sapiens genes, matched automatically to the figure's text: AZIN2, KEAP1, AKT3, CUL3, GSK3B, PRKAB2, PRKAG1, MAF, PRKAB1, AKT2, PRKAG3, PRKAG2, AKT1, PRKAA2, NFE2L2, TP53, MAT1A, PRKAA1

Caption: The KEAP1-NRF2 pathway is altered in human lung cancers.Schematic of KEAP1-NRF2 pathway under homeostatic conditions (left), oxidative conditions (center) or synergistic conditions, for example in a cancer cell (right). Transcriptional activity of NRF2 is highlighted in the green energy bar. Common mutation hotspots in adenocarcinoma (ADC; black circles), squamous cell carcinoma (SqCC; pink circles) or common to both (half black/pink circles) are highlighted in the protein constructs of KEAP1 and NRF2 (NFE2L2). KEAP1, Kelch-like ECH-associated protein 1; NRF2/NFE2L2, Nuclear factor erythoid-2-related factor 2; CUL3, Cullin 3; D, DLG domain; E, ETGE domain; ARE, antioxidant response element; MAF, v-Maf avian musculoaponeurotic fibrosarcoma oncogene homolog; AKT, RAC-alpha serine/threonine-protein kinase; AMPK, AMP-activated protein kinase; GSK3β, Glycogen synthase kinase 3β.
